Curated chemical-gene interactions, Comparative Toxicogenomics Database
Organism: Cavia

Effects on cell and tissue processes:
- the compound inhibits the reaction [Halothane results in increased membrane lipid catabolic process], in Liver (PMID 3187193)

Compound: Metyrapone (MeSH D008797)
